Tubg2 (MGI:MGI:2144208)
Organism: Mus musculus
Type: Gene Ontology causal activity model

Other statements:
- Tubg2 (located in centrosome) [PMID 17908927]
- Tubg2 (located in cytoplasmic microtubule) [PMID 14667810]
- Tubg2 (located in pericentriolar material) [PMID 12840069]
- Tubg2 (located in spindle microtubule) [PMID 14667810]